XRCC1 - LIGASE III
Signalling relations curated in SPIKE. Organism: Homo sapiens.
Principal ligase involved in the ligation step of NER throughout the cell cycle

- Complex with members: LIG3, XRCC1